Organism: Moorella thermoacetica (strain ATCC 39073 / JCM 9320)

Sub-pathway: acetyl-CoA from acetate
Step 1 of 2: Acetate kinase, gene ackA (Moth_0940), UniProt Q2RJY3, EC 2.7.2.1
  acetate + ATP = acetyl phosphate + ADP [RHEA:11352]
  Cofactors: Mg(2+), Mn(2+)
  Location: Cytoplasm
  Function: Catalyzes the formation of acetyl phosphate from acetate and ATP. Can also catalyze the reverse reaction.
  Evidence for the pathway: by sequence model

Pathway: acetyl-CoA biosynthesis (metabolic intermediate biosynthesis) in Moorella thermoacetica (strain ATCC 39073 / JCM 9320).
